MNXR161954: Phospholipid: diacylglycerol acyltransferase (16:0/20:5(5Z,8Z,11Z,14Z,17Z)/18:2(9Z,12Z))

Reaction: 1,2-Diacyl-sn-glycerol(16:0/20:5(5Z,8Z,11Z,14Z,17Z)) (MNXM1091517) + Phosphatidylcholine(20:5(5Z,8Z,11Z,14Z,17Z)/18:2(9Z,12Z)) (MNXM1093799) = 1-20:5(5Z,8Z,11Z,14Z,17Z)-2-lysophosphatidylcholine (MNXM1091654) + Triacylglycerol (16:0/20:5(5Z,8Z,11Z,14Z,17Z)/18:2(9Z,12Z)) (MNXM1094181)
Not balanced or not checked.
Compounds:
- 1,2-Diacyl-sn-glycerol(16:0/20:5(5Z,8Z,11Z,14Z,17Z)) (MNXM1091517; biggM:12dgr160205n3)
- Phosphatidylcholine(20:5(5Z,8Z,11Z,14Z,17Z)/18:2(9Z,12Z)) (MNXM1093799; biggM:pc205n3182n6)
- 1-20:5(5Z,8Z,11Z,14Z,17Z)-2-lysophosphatidylcholine (MNXM1091654; biggM:1agpc205)
- Triacylglycerol (16:0/20:5(5Z,8Z,11Z,14Z,17Z)/18:2(9Z,12Z)) (MNXM1094181; biggM:tag160205n3182n6)

The same reaction in each source database:
- BiGG PLDAGAT_PALM_EPA_LNA_PC_7_c (Phospholipid: diacylglycerol acyltransferase (16:0/20:5(5Z,8Z,11Z,14Z,17Z)/18:2(9Z,12Z))): 1-20:5(5Z,8Z,11Z,14Z,17Z)-2-lysophosphatidylcholine + Triacylglycerol (16:0/20:5(5Z,8Z,11Z,14Z,17Z)/18:2(9Z,12Z)) = 1,2-Diacyl-sn-glycerol(16:0/20:5(5Z,8Z,11Z,14Z,17Z)) + Phosphatidylcholine(20:5(5Z,8Z,11Z,14Z,17Z)/18:2(9Z,12Z))
